Pathway figure: Alpha-pinene promoting an anticancer effect via NK cell activation
Paper: α-Pinene Enhances the Anticancer Activity of Natural Killer Cells via ERK/AKT Pathway. Hantae Jo, et al. Int J Mol Sci. 2021 Jan;22(2):656. PMC7826552, F4
Candidate Homo sapiens genes, from OCR of the figure and alias matching: EPHB2, MAPK1, MAPK3, AKT1, AKT2, AKT3, NCAM1, LAMP1

Caption: Schematic model of α-pinene promoting an anticancer effect via NK cell activation. α-Pinene stimulates ERK and AKT phosphorylation signaling pathways and leads to NK cell activation, which is confirmed by the increased expression of receptors CD56 and CD170. Consequently, the NK cell product proteins perforin and granzyme B are induced, leading to cancer cell death.
